PathWhiz transport with no transporter recorded (Bos taurus)

PE(14:0/18:3(6Z,9Z,12Z)): Endoplasmic Reticulum Membrane => Mitochondrial membrane
PC(14:0/18:3(6Z,9Z,12Z)): Endoplasmic Reticulum Membrane <=> Mitochondrial membrane
PE(14:0/18:3(9Z,12Z,15Z)): Mitochondrial Inner Membrane => Mitochondrial membrane
PE(14:0/18:3(9Z,12Z,15Z)): Endoplasmic Reticulum Membrane => Mitochondrial membrane
PC(14:0/18:3(9Z,12Z,15Z)): Endoplasmic Reticulum Membrane <=> Mitochondrial membrane
PE(14:0/18:4(6Z,9Z,12Z,15Z)): Mitochondrial Inner Membrane => Mitochondrial membrane
PE(14:0/18:4(6Z,9Z,12Z,15Z)): Endoplasmic Reticulum Membrane => Mitochondrial membrane
PC(14:0/18:4(6Z,9Z,12Z,15Z)): Endoplasmic Reticulum Membrane <=> Mitochondrial membrane
PE(14:0/20:0): Mitochondrial Inner Membrane => Mitochondrial membrane
PE(14:0/20:0): Endoplasmic Reticulum Membrane => Mitochondrial membrane
PC(14:0/20:0): Endoplasmic Reticulum Membrane <=> Mitochondrial membrane
PE(14:0/20:1(11Z)): Mitochondrial Inner Membrane => Mitochondrial membrane
PE(14:0/20:1(11Z)): Endoplasmic Reticulum Membrane => Mitochondrial membrane
PC(14:0/20:1(11Z)): Endoplasmic Reticulum Membrane <=> Mitochondrial membrane
PE(14:0/20:2(11Z,14Z)): Mitochondrial Inner Membrane => Mitochondrial membrane
PE(14:0/20:2(11Z,14Z)): Endoplasmic Reticulum Membrane => Mitochondrial membrane
PC(14:0/20:2(11Z,14Z)): Endoplasmic Reticulum Membrane <=> Mitochondrial membrane
PE(14:0/20:3(5Z,8Z,11Z)): Mitochondrial Inner Membrane => Mitochondrial membrane
PE(14:0/20:3(5Z,8Z,11Z)): Endoplasmic Reticulum Membrane => Mitochondrial membrane
PC(14:0/20:3(5Z,8Z,11Z)): Endoplasmic Reticulum Membrane <=> Mitochondrial membrane
PE(14:0/20:3(8Z,11Z,14Z)): Mitochondrial Inner Membrane => Mitochondrial membrane
PE(14:0/20:3(8Z,11Z,14Z)): Endoplasmic Reticulum Membrane => Mitochondrial membrane
PC(14:0/20:3(8Z,11Z,14Z)): Endoplasmic Reticulum Membrane <=> Mitochondrial membrane
PE(14:0/20:4(5Z,8Z,11Z,14Z)): Mitochondrial Inner Membrane => Mitochondrial membrane
PE(14:0/20:4(5Z,8Z,11Z,14Z)): Endoplasmic Reticulum Membrane => Mitochondrial membrane
PC(14:0/20:4(5Z,8Z,11Z,14Z)): Endoplasmic Reticulum Membrane <=> Mitochondrial membrane
PE(14:0/20:4(8Z,11Z,14Z,17Z)): Mitochondrial Inner Membrane => Mitochondrial membrane
PE(14:0/20:4(8Z,11Z,14Z,17Z)): Endoplasmic Reticulum Membrane => Mitochondrial membrane
PC(14:0/20:4(8Z,11Z,14Z,17Z)): Endoplasmic Reticulum Membrane <=> Mitochondrial membrane
PE(14:0/20:5(5Z,8Z,11Z,14Z,17Z)): Mitochondrial Inner Membrane => Mitochondrial membrane
PE(14:0/20:5(5Z,8Z,11Z,14Z,17Z)): Endoplasmic Reticulum Membrane => Mitochondrial membrane
PC(14:0/20:5(5Z,8Z,11Z,14Z,17Z)): Endoplasmic Reticulum Membrane <=> Mitochondrial membrane
PE(14:0/22:0): Mitochondrial Inner Membrane => Mitochondrial membrane
PE(14:0/22:0): Endoplasmic Reticulum Membrane => Mitochondrial membrane
PC(14:0/22:0): Endoplasmic Reticulum Membrane <=> Mitochondrial membrane
PE(14:0/22:1(13Z)): Mitochondrial Inner Membrane => Mitochondrial membrane
PE(14:0/22:1(13Z)): Endoplasmic Reticulum Membrane => Mitochondrial membrane
PC(14:0/22:1(13Z)): Endoplasmic Reticulum Membrane <=> Mitochondrial membrane
PE(14:0/22:2(13Z,16Z)): Mitochondrial Inner Membrane => Mitochondrial membrane
PE(14:0/22:2(13Z,16Z)): Endoplasmic Reticulum Membrane => Mitochondrial membrane
PC(14:0/22:2(13Z,16Z)): Endoplasmic Reticulum Membrane <=> Mitochondrial membrane
PE(14:0/22:4(7Z,10Z,13Z,16Z)): Mitochondrial Inner Membrane => Mitochondrial membrane
PE(14:0/22:4(7Z,10Z,13Z,16Z)): Endoplasmic Reticulum Membrane => Mitochondrial membrane
PC(14:0/22:4(7Z,10Z,13Z,16Z)): Endoplasmic Reticulum Membrane <=> Mitochondrial membrane
PE(14:0/22:5(4Z,7Z,10Z,13Z,16Z)): Mitochondrial Inner Membrane => Mitochondrial membrane
PE(14:0/22:5(4Z,7Z,10Z,13Z,16Z)): Endoplasmic Reticulum Membrane => Mitochondrial membrane
PC(14:0/22:5(4Z,7Z,10Z,13Z,16Z)): Endoplasmic Reticulum Membrane <=> Mitochondrial membrane
PE(14:0/22:5(7Z,10Z,13Z,16Z,19Z)): Mitochondrial Inner Membrane => Mitochondrial membrane
PE(14:0/22:5(7Z,10Z,13Z,16Z,19Z)): Endoplasmic Reticulum Membrane => Mitochondrial membrane
PC(14:0/22:5(7Z,10Z,13Z,16Z,19Z)): Endoplasmic Reticulum Membrane <=> Mitochondrial membrane
PE(14:0/22:6(4Z,7Z,10Z,13Z,16Z,19Z)): Mitochondrial Inner Membrane => Mitochondrial membrane
PE(14:0/22:6(4Z,7Z,10Z,13Z,16Z,19Z)): Endoplasmic Reticulum Membrane => Mitochondrial membrane
PC(14:0/22:6(4Z,7Z,10Z,13Z,16Z,19Z)): Endoplasmic Reticulum Membrane <=> Mitochondrial membrane
PE(14:0/24:0): Mitochondrial Inner Membrane => Mitochondrial membrane
PE(14:0/24:0): Endoplasmic Reticulum Membrane => Mitochondrial membrane
PC(14:0/24:0): Endoplasmic Reticulum Membrane <=> Mitochondrial membrane
PE(14:0/24:1(15Z)): Mitochondrial Inner Membrane => Mitochondrial membrane
PE(14:0/24:1(15Z)): Endoplasmic Reticulum Membrane => Mitochondrial membrane
PC(14:0/24:1(15Z)): Endoplasmic Reticulum Membrane <=> Mitochondrial membrane
PE(14:1(9Z)/14:1(9Z)): Mitochondrial Inner Membrane => Mitochondrial membrane
PE(14:1(9Z)/14:1(9Z)): Endoplasmic Reticulum Membrane => Mitochondrial membrane
PC(14:1(9Z)/14:1(9Z)): Endoplasmic Reticulum Membrane <=> Mitochondrial membrane
PE(14:1(9Z)/15:0): Mitochondrial Inner Membrane => Mitochondrial membrane
PE(14:1(9Z)/15:0): Endoplasmic Reticulum Membrane => Mitochondrial membrane
PC(14:1(9Z)/15:0): Endoplasmic Reticulum Membrane <=> Mitochondrial membrane
PE(14:1(9Z)/16:0): Mitochondrial Inner Membrane => Mitochondrial membrane
PE(14:1(9Z)/16:0): Endoplasmic Reticulum Membrane => Mitochondrial membrane
PC(14:1(9Z)/16:0): Endoplasmic Reticulum Membrane <=> Mitochondrial membrane
PE(14:1(9Z)/16:1(9Z)): Mitochondrial Inner Membrane => Mitochondrial membrane
PE(14:1(9Z)/16:1(9Z)): Endoplasmic Reticulum Membrane => Mitochondrial membrane
PC(14:1(9Z)/16:1(9Z)): Endoplasmic Reticulum Membrane <=> Mitochondrial membrane
PE(14:1(9Z)/18:0): Mitochondrial Inner Membrane => Mitochondrial membrane
PE(14:1(9Z)/18:0): Endoplasmic Reticulum Membrane => Mitochondrial membrane
PC(14:1(9Z)/18:0): Endoplasmic Reticulum Membrane <=> Mitochondrial membrane
PE(14:1(9Z)/18:1(11Z)): Mitochondrial Inner Membrane => Mitochondrial membrane
PE(14:1(9Z)/18:1(11Z)): Endoplasmic Reticulum Membrane => Mitochondrial membrane
PC(14:1(9Z)/18:1(11Z)): Endoplasmic Reticulum Membrane <=> Mitochondrial membrane
PE(14:1(9Z)/18:1(9Z)): Mitochondrial Inner Membrane => Mitochondrial membrane
PE(14:1(9Z)/18:1(9Z)): Endoplasmic Reticulum Membrane => Mitochondrial membrane
PC(14:1(9Z)/18:1(9Z)): Endoplasmic Reticulum Membrane <=> Mitochondrial membrane
PE(14:1(9Z)/18:2(9Z,12Z)): Mitochondrial Inner Membrane => Mitochondrial membrane
PE(14:1(9Z)/18:2(9Z,12Z)): Endoplasmic Reticulum Membrane => Mitochondrial membrane
PC(14:1(9Z)/18:2(9Z,12Z)): Endoplasmic Reticulum Membrane <=> Mitochondrial membrane
PE(14:1(9Z)/18:3(6Z,9Z,12Z)): Mitochondrial Inner Membrane => Mitochondrial membrane
PE(14:1(9Z)/18:3(6Z,9Z,12Z)): Endoplasmic Reticulum Membrane => Mitochondrial membrane
PC(14:1(9Z)/18:3(6Z,9Z,12Z)): Endoplasmic Reticulum Membrane <=> Mitochondrial membrane
PE(14:1(9Z)/18:3(9Z,12Z,15Z)): Mitochondrial Inner Membrane => Mitochondrial membrane
PE(14:1(9Z)/18:3(9Z,12Z,15Z)): Endoplasmic Reticulum Membrane => Mitochondrial membrane
PC(14:1(9Z)/18:3(9Z,12Z,15Z)): Endoplasmic Reticulum Membrane <=> Mitochondrial membrane
PE(14:1(9Z)/18:4(6Z,9Z,12Z,15Z)): Mitochondrial Inner Membrane => Mitochondrial membrane
PE(14:1(9Z)/18:4(6Z,9Z,12Z,15Z)): Endoplasmic Reticulum Membrane => Mitochondrial membrane
PC(14:1(9Z)/18:4(6Z,9Z,12Z,15Z)): Endoplasmic Reticulum Membrane <=> Mitochondrial membrane
PE(14:1(9Z)/20:0): Mitochondrial Inner Membrane => Mitochondrial membrane
PE(14:1(9Z)/20:0): Endoplasmic Reticulum Membrane => Mitochondrial membrane
PC(14:1(9Z)/20:0): Endoplasmic Reticulum Membrane <=> Mitochondrial membrane
PE(14:1(9Z)/20:1(11Z)): Mitochondrial Inner Membrane => Mitochondrial membrane
PE(14:1(9Z)/20:1(11Z)): Endoplasmic Reticulum Membrane => Mitochondrial membrane
PC(14:1(9Z)/20:1(11Z)): Endoplasmic Reticulum Membrane <=> Mitochondrial membrane
PE(14:1(9Z)/20:2(11Z,14Z)): Mitochondrial Inner Membrane => Mitochondrial membrane
PE(14:1(9Z)/20:2(11Z,14Z)): Endoplasmic Reticulum Membrane => Mitochondrial membrane
PC(14:1(9Z)/20:2(11Z,14Z)): Endoplasmic Reticulum Membrane <=> Mitochondrial membrane
PE(14:1(9Z)/20:3(5Z,8Z,11Z)): Mitochondrial Inner Membrane => Mitochondrial membrane
PE(14:1(9Z)/20:3(5Z,8Z,11Z)): Endoplasmic Reticulum Membrane => Mitochondrial membrane
PC(14:1(9Z)/20:3(5Z,8Z,11Z)): Endoplasmic Reticulum Membrane <=> Mitochondrial membrane
PE(14:1(9Z)/20:3(8Z,11Z,14Z)): Mitochondrial Inner Membrane => Mitochondrial membrane
PE(14:1(9Z)/20:3(8Z,11Z,14Z)): Endoplasmic Reticulum Membrane => Mitochondrial membrane
PC(14:1(9Z)/20:3(8Z,11Z,14Z)): Endoplasmic Reticulum Membrane <=> Mitochondrial membrane
PE(14:1(9Z)/20:4(5Z,8Z,11Z,14Z)): Mitochondrial Inner Membrane => Mitochondrial membrane